Molecular signaling of inflammatory pathways involved in structural remodeling
Sex-specific influence on cardiac structural remodeling and therapy in cardiovascular disease. Elise L. Kessler, et al. Biol Sex Differ. 2019;10:7. PMC6360698, F2

Molecular signaling of inflammatory pathways involved in structural remodeling. Inflammatory pathways activated upon cardiac injury include the IFN-γ/JAK-STAT pathway (purple), the TLR pathway (green; either in an endosome (left pathway) or on the cell membrane (right pathway)), the TNF-α/MEKK pathway (red), and the TGF-β/BMP/SMAD pathway (blue), triggering secretion of cytokines and chemokines and leading to, e.g., apoptosis and cell proliferation. Crosstalk between the pathways is possible (dashed arrow) and collaboration with the Wnt pathway (light gray) and CaMKII (dark gray) promoting cardiac inflammation. Sex differences in these pathways are discussed in the text, such as the inhibitory effects of estrogen on CaMKII, BNP, and NFκB

Possible Homo sapiens genes, matched automatically to the figure's text: TLR4, TLR2, CD14, TRADD, TRAF6, MYD88, FADD, SMAD7, SMAD6, TAB2, SMAD4, TBK1, PDK1, MKKS, IRF3, MTOR, IRAK4, SMAD2, SMAD3, SMAD1
Possible Mus musculus genes, matched automatically to the figure's text: Tlr4, Tlr2, Cd14, Tradd, Traf6, Myd88, Traf2, Fadd, Smad7, Smad6, Rip, ras, Tab2, Tab1, Traf3, Smad4, Tbk1, Pdk1, Mkks, Irf3, Mtor, Irak4, Smad2, Smad3, Smad1
